Leukotriene C4
Macaca fascicularis, Comparative Toxicogenomics Database, MeSH D017997

Interactions in context:
- ABCC1 protein affects the transport of Leukotriene C4 (PMID 12657726)
